L-histidine biosynthesis in Psychrobacter sp. (strain PRwf-1)

Class: Amino-acid biosynthesis

Sub-pathway: L-histidine from 5-phospho-alpha-D-ribose 1-diphosphate
Step 5 of 9: Imidazole glycerol phosphate synthase subunit HisF, gene hisF (PsycPRwf_2286), UniProt A5WHT5, EC 4.3.2.10
  5-[(5-phospho-1-deoxy-D-ribulos-1-ylimino)methylamino]-1-(5-phospho-beta-D-ribosyl)imidazole-4-carboxamide + L-glutamine = D-erythro-1-(imidazol-4-yl)glycerol 3-phosphate + 5-amino-1-(5-phospho-beta-D-ribosyl)imidazole-4-carboxamide + L-glutamate + H(+) [RHEA:24793]
  Location: Cytoplasm
  Function: IGPS catalyzes the conversion of PRFAR and glutamine to IGP, AICAR and glutamate. The HisF subunit catalyzes the cyclization activity that produces IGP and AICAR from PRFAR using the ammonia provided by the HisH subunit.
  Evidence for the pathway: by sequence model
Step 6 of 9: Imidazoleglycerol-phosphate dehydratase, gene hisB (PsycPRwf_0060), UniProt A5WBH9, EC 4.2.1.19
  D-erythro-1-(imidazol-4-yl)glycerol 3-phosphate = 3-(imidazol-4-yl)-2-oxopropyl phosphate + H2O [RHEA:11040]
  Location: Cytoplasm
  Evidence for the pathway: by sequence model
